Reaction: 4-Methyl-2-oxopentanoate + CO2 <=> (2S)-2-Isopropyl-3-oxosuccinate
KEGG reaction R01652

[Equation]
4-Methyl-2-oxopentanoate + CO2 <=> (2S)-2-Isopropyl-3-oxosuccinate

[Compounds]
  CO2 (C00011, CO2)
  4-Methyl-2-oxopentanoate (C00233, C6H10O3)
  (2S)-2-Isopropyl-3-oxosuccinate (C04236, C7H10O5)

[Substrate-product pairs]
  4-Methyl-2-oxopentanoate / (2S)-2-Isopropyl-3-oxosuccinate (RC00577)

[Pathways]
  Valine, leucine and isoleucine biosynthesis (map00290)
  Metabolic pathways (map01100)
  Biosynthesis of secondary metabolites (map01110)
  2-Oxocarboxylic acid metabolism (map01210)

[Modules]
  Leucine biosynthesis, 2-oxoisovalerate => 2-oxoisocaproate (M00432)

[Enzymes]
  3-isopropylmalate dehydrogenase (EC 1.1.1.85)

[Comment]
  spontaneous (following EC 1.1.1.85 or R04426 reaction)

[Cross-references]
  RHEA: 25081
